Automatic matches of the figure's words to Homo sapiens gene names (unchecked): BMP2, WNT4, MMP2, MMP9
Automatic matches of the figure's words to Mus musculus gene names (unchecked): Bmp2, Wnt4, Mmp2, Mmp9, Serpinb6b

Caption: Schematic illustration of Serpinb6b regulation in uterine decidualization. Serpinb6b might mediate uterine decidualization via Mmp2/9 and act as a downstream target of cAMP/PKA/Wnt4 pathway in response to Bmp2
Paper: Bmp2 regulates Serpinb6b expression via cAMP/PKA/Wnt4 pathway during uterine decidualization. Hai‐Fan Yu, et al. J Cell Mol Med. 2020 Jun;24(12):7023-7033. PMC7299730, F8
Pathway figure: Serpinb6b regulation in uterine decidualization
